Relations of Homo sapiens LINC02476 in Comparative Toxicogenomics Database, through Pathway Commons

LINC02476 is affected by aflatoxin B1 [PMID 30157460].